L-Tryptophanyl-tRNA(Trp) (cpd12336) in ModelSEED biochemistry

formula C31H38N7O17P2R2, charge -1, mass 438.0

KEGG C03512; BiGG trptrna

Formed in:
- ATP + L-Tryptophan + tRNA(Trp) <=> PPi + AMP + H+ + L-Tryptophanyl-tRNA(Trp) (rxn06448, EC 6.1.1.2)
- ATP + L-Tryptophan + tRNA <=> PPi + AMP + L-Tryptophanyl-tRNA(Trp) (rxn13033)
- ATP [inside] + L-Tryptophan [outside] + tRNA(Trp) [inside] <=> PPi [inside] + AMP [inside] + H+ [inside] + L-Tryptophanyl-tRNA(Trp) [inside] (rxn13170)
Consumed in:
- 4.2 ATP + 0.05 L-Lysyl-tRNA + 0.13 L-Alanyl-tRNA + 0.07 L-Leucyl-tRNA + 0.03 L-Arginyl-tRNA + 0.04 Gln-tRNA(Gln) + 0.2 Glycyl-tRNA(Gly) + 0.02 L-Methionyl-tRNA + 0.04 L-Seryl-tRNA(Ser) + 0.08 L-Valyl-tRNA(Val) + 0.04 L-Prolyl-tRNA(Pro) + 0.02 L-Tyrosyl-tRNA(Tyr) + 0.04 L-Aspartyl-tRNA(Asp) + 0.04 L-Glutamyl-tRNA-Glu + 0.01 L-Histidyl-tRNA(His) + 0.05 L-Threonyl-tRNA(Thr) + 0.02 L-Cysteinyl-tRNA(Cys) + 0.05 L-Isoleucyl-tRNA(Ile) + 0.04 Asn-tRNA(Asn) + 0.02 L-Phenylalanyl-tRNA(Phe) + 0.01 L-Tryptophanyl-tRNA(Trp) <=> 4.2 ADP + 4.2 Phosphate + 0.0988 Protein + 0.02 tRNA(Tyr) + 0.13 tRNA(Ala) + 0.03 tRNA(Arg) + 0.04 tRNA(Asn) + 0.04 tRNA(Asp) + 0.02 tRNA(Cys) + 0.04 tRNA(Gln) + 0.04 tRNA-Glu + 0.2 tRNA(Gly) + 0.01 tRNA(His) + 0.05 tRNA(Ile) + 0.07 tRNA(Leu) + 0.05 tRNA(Lys) + 0.02 tRNA(Met) + 0.02 tRNA(Phe) + 0.04 tRNA(Pro) + 0.04 tRNA(Ser) + 0.05 tRNA(Thr) + 0.01 tRNA(Trp) + 0.08 tRNA(Val) (rxn12192)
- 19974 H2O + 19944 GTP + 1083 L-Alanyl-tRNA + 777 L-Leucyl-tRNA + 449 L-Arginyl-tRNA + 524 Gln-tRNA(Gln) + 934 Glycyl-tRNA(Gly) + 257 L-Methionyl-tRNA + 598 L-Seryl-tRNA(Ser) + 596 L-Valyl-tRNA(Val) + 436 L-Prolyl-tRNA(Pro) + 253 L-Tyrosyl-tRNA(Tyr) + 660 L-Aspartyl-tRNA(Asp) + 612 L-Glutamyl-tRNA-Glu + 177 L-Histidyl-tRNA(His) + 566 L-Threonyl-tRNA(Thr) + 107 L-Cysteinyl-tRNA(Cys) + 506 L-Isoleucyl-tRNA(Ile) + 507 Asn-tRNA(Asn) + 330 L-Phenylalanyl-tRNA(Phe) + 125 L-Tryptophanyl-tRNA(Trp) + 505 L-Lysine-tRNA (Lys) <=> 19944 Phosphate + 19944 GDP + 28346 H+ + 253 tRNA(Tyr) + 1083 tRNA(Ala) + 449 tRNA(Arg) + 507 tRNA(Asn) + 660 tRNA(Asp) + 107 tRNA(Cys) + 524 tRNA(Gln) + 612 tRNA-Glu + 934 tRNA(Gly) + 177 tRNA(His) + 506 tRNA(Ile) + 777 tRNA(Leu) + 505 tRNA(Lys) + 257 tRNA(Met) + 330 tRNA(Phe) + 436 tRNA(Pro) + 598 tRNA(Ser) + 566 tRNA(Thr) + 125 tRNA(Trp) + 596 tRNA(Val) + protein for shewanella MR-1 (aerobic growth) (rxn13742)
- L-Tryptophanyl-tRNA(Trp) <=> tRNA(Trp) + L-Tryptophan_biomass (rxn31131)
- L-Tryptophanyl-tRNA(Trp) <=> tRNA(Trp) + C00078_biomass (rxn31624)